Gabapentin
Sus scrofa, Comparative Toxicogenomics Database, MeSH D000077206

Gabapentin binds to protein:
- CACNA2D1 (PMID 11687876)
